Organism: Photorhabdus laumondii subsp. laumondii (strain DSM 15139 / CIP 105565 / TT01) (Photorhabdus luminescens subsp. laumondii)

Sub-pathway: D-glyceraldehyde 3-phosphate and acetaldehyde from 2-deoxy-alpha-D-ribose 1-phosphate
Step 1 of 2: Phosphopentomutase, gene deoB (plu0521), UniProt Q7N931, EC 5.4.2.7
  2-deoxy-alpha-D-ribose 1-phosphate = 2-deoxy-D-ribose 5-phosphate [RHEA:27658]
  alpha-D-ribose 1-phosphate = D-ribose 5-phosphate [RHEA:18793]
  Cofactors: Mn(2+)
  Location: Cytoplasm
  Function: Isomerase that catalyzes the conversion of deoxy-ribose 1-phosphate (dRib-1-P) and ribose 1-phosphate (Rib-1-P) to deoxy-ribose 5-phosphate (dRib-5-P) and ribose 5-phosphate (Rib-5-P), respectively.
  Evidence for the pathway: by sequence model
Step 2 of 2: Deoxyribose-phosphate aldolase, gene deoC (plu0520), UniProt Q7N932, EC 4.1.2.4
  2-deoxy-D-ribose 5-phosphate = D-glyceraldehyde 3-phosphate + acetaldehyde [RHEA:12821]
  Location: Cytoplasm
  Function: Catalyzes a reversible aldol reaction between acetaldehyde and D-glyceraldehyde 3-phosphate to generate 2-deoxy-D-ribose 5-phosphate.
  Evidence for the pathway: by sequence model

Pathway: 2-deoxy-D-ribose 1-phosphate degradation (carbohydrate degradation) in Photorhabdus laumondii subsp. laumondii (strain DSM 15139 / CIP 105565 / TT01) (Photorhabdus luminescens subsp. laumondii).
